UMP biosynthesis via salvage pathway in Streptococcus pneumoniae (strain Taiwan19F-14)

Class: Pyrimidine metabolism

Sub-pathway: UMP from uridine
Step 1 of 1: Uridine kinase, gene udk (SPT_1018), UniProt C1CR90, EC 2.7.1.48
  uridine + ATP = UMP + ADP + H(+) [RHEA:16825]
  cytidine + ATP = CMP + ADP + H(+) [RHEA:24674]
  Location: Cytoplasm
  Evidence for the pathway: by sequence model
